A microbial biotransformation rule
Aerobic Likelihood: Very likely
EAWAG-BBD Reaction(s):
spontaneous
Comments:
Based on half-life data for phenyl isocyanate (Ekberg and Nilsson, 1976), n-butyl isocyanate (Brown and Wold, 1971) and methyl isocyanate (P. H. Howard, et al. (1991) Handbook of Environmental Degradation Rates p614-615.)

Rule bt0110: Isocyanate -> Carbamate.